IL21: innate immunity interactions
Curated in InnateDB. Organism: Homo sapiens.

IL21 interacts with IL2RG (physical association). anti tag coimmunoprecipitation, T cell, leukemia cell line, PMID 11418623; protein cross-linking with a bifunctional reagent, T cell, leukemia cell line, PMID 11418623
IL21 interacts with IL2RG (physical association; IL21 dna). anti tag coimmunoprecipitation, T cell, leukemia cell line, PMID 11418623; protein cross-linking with a bifunctional reagent, T cell, leukemia cell line, PMID 11418623
IL21 interacts with JUND (physical association; IL21 dna). chromatin immunoprecipitation assay, lymphocyte, peripheral blood, PMID 19617351
IL21 interacts with STAT1 (physical association; IL21 dna). unspecified method, PMID 15178704; coimmunoprecipitation, T cell, PMID 15178704
IL21 interacts with STAT2 (physical association; IL21 dna). unspecified method, PMID 15178704; coimmunoprecipitation, T cell, PMID 15178704
IL21 interacts with STAT3 (physical association; IL21 dna). unspecified method, PMID 15178704; coimmunoprecipitation, T cell, PMID 15178704
IL21 interacts with STAT4 (physical association; IL21 dna). unspecified method, PMID 15178704; coimmunoprecipitation, T cell, PMID 15178704